Pathway figure: Main cellular protein clearance mechanisms, the ubiquitin–proteasome system (UPS), and the autophagy pathway
Paper: The Role and Regulation of Autophagy and the Proteasome During Aging and Senescence in Plants. Haojie Wang, et al. Genes (Basel). 2019 Apr;10(4):267. PMC6523301, F1
Possible Homo sapiens genes, matched automatically to the figure's text: RPN1, RPN2, ATG14, ATG7, ATG13, ATG10, ATG3, ATG12, ATG5

Caption: Overview of the main cellular protein clearance mechanisms, the ubiquitin–proteasome system (UPS), and the autophagy pathway. Protein degradation by the UPS is initiated by the specific labeling of target proteins with ubiquitin. Attachment of a ubiquitin molecule requires the action of three enzymes, an ATP-dependent ubiquitin-activating enzyme (E1), a subsequent ubiquitin-conjugating enzyme (E2), and finally a ubiquitin ligase (E3) that transfers the ubiquitin from E2 to a target protein. After (poly)ubiquitination, the target protein is recognized and degraded by the 26S proteasome. Proteasomes contain a 19S regulatory particle and a catalytic active core particle (20S). The 19S regulatory particle recognizes the substrates, deubiquitinates the substrates, and unfolds them at the expense of ATP. The unfolded protein is translocated into the active chamber of the 20S particle to be degraded by the different proteases. The lower part of the figure represents the autophagy pathway. Autophagosomes are initiated by the formation of a phagophore at the outer surface of the ER through the action of the ATG1 complex, ATG9, and the PI3K complex. The growing phagophore surrounds cellular targets in either a selective or nonselective manner. Especially ATG8 plays a major role in substrate recognition for both the selective and nonselective pathways. A mature autophagosome moves toward the vacuole and fuses with it to release its cargo for proteolytic processing.
